A drug

Properties
Source: Astragalus gummifer, Leguminosae
Component: D-Galacturonic acid, Tragacanthic acid, Bassorin, Starch, Cellulose, Triterpene glycoside

Efficacy
Pharmaceutic aid (suspending, tablet binder, tablet disintegrant)

This drug is Tragacanth (JP19/NF).
KEGG drug D01033
Also called: Powdered tragacanth (JP19)

Classification
Crude drugs > Dicot plants: rosids > Fabaceae (pea family)
Drugs listed in the Japanese Pharmacopoeia > Crude drugs

Comment
Fabaceae (pea family) Tragacanth stem exudation
Major component: Tragacanthic acid
Product (mixture): D04802<JP>

Cross-references
PubChem: 7848096
